KLRC3: innate immunity interactions
Curated in InnateDB. Organism: Homo sapiens.

NCOA2 physically associates with KLRC3 promoter (physical association; KLRC3 DNA). chromatin immunoprecipitation assay, epithelial cell, osteosarcoma cell line, PMID 19744542